Organism: Saccharomyces cerevisiae S288C
Source: Gene Ontology annotations (SGD)

Activated targets (1):
- FKS1 (S000004334), 1,3-beta-D-glucan synthase: target of enzyme activator activity, direct assay, during or as part of regulation of cell wall (1->3)-beta-D-glucan biosynthetic process, PMID 36949198; target of enzyme activator activity, direct assay, PMID 37703377

Protein: RHO1
Regulator gene: S000006369, Rho family GTPase RHO1
